# Il-94
Type: synthetic organic

Targets:
- p21 (RAC1) activated kinase 1 [PAK1] (inhibitor, inhibition; pKi 7.4; human; PMID 24900689)
- p21 (RAC1) activated kinase 2 [PAK2] (inhibitor, inhibition; pIC50 7.2; human; PMID 24900689)